KLF4 Promotes Angiogenesis by Activating VEGF Signaling in Human Retinal Microvascular Endothelial Cells
KLF4 Promotes Angiogenesis by Activating VEGF Signaling in Human Retinal Microvascular Endothelial Cells. Yinan Wang, et al. PLoS One. 2015;10(6):e0130341. PMC4467843, F6

KLF4 binds to the VEGF promoter and induces VEGF expression, subsequently phosphorylates VEGFR2 and activates downstream ERK1/2 and AKT to promote cell proliferation, migration and angiogenesis.

Candidate Homo sapiens genes, from OCR of the figure and alias matching: VEGFA, VEGFB, VEGFC, VEGFD, PGF, PIK3CA, PIK3CB, PIK3CD, PIK3CG, PIK3R3, PIK3R4, PIK3R5, PIK3R6, PIK3R1, PIK3R2, MAPK3, KLF4, KDR
